Caption: The chemical structure of WYK-1 and its proposed biosynthesis pathway.
Paper: Identification of a Gene Involved in the Synthesis of a Dipeptidyl Peptidase IV Inhibitor in Aspergillus oryzae. Kazuhiko Imamura, et al. Appl Environ Microbiol. 2012 Oct;78(19):6996-7002. PMC3457513, Fig 1
Pathway figure: The chemical structure of WYK-1 and its proposed biosynthesis pathway
